Parallels in haematopoiesis between the Drosophila LG and mammalian bone marrow
Drosophila: a model for studying genetic and molecular aspects of haematopoiesis and associated leukaemias. Michèle Crozatier, et al. Dis Model Mech. 2011 Jul;4(4):439-445. PMC3124048, F1

Parallels in haematopoiesis between the Drosophila LG and mammalian bone marrow. (A) Schematic representation of a Drosophila third instar larva, illustrating the presence of circulating and sessile haemocytes of embryonic origin, and showing the position of the larval haematopoietic organ (the LG) along the dorsal aorta. T and A refer to thoracic and abdominal segments, respectively, and are numbered along the anterior-posterior axis. (B) The primary lobe of the LG consists of the PSC (blue), the MZ (yellow; containing haemocyte progenitors) and the CZ (red), in which differentiation of plasmatocytes and crystal cells takes place. Lamellocytes only differentiate in response to specific immune threats, at the expense of progenitors. There also exists a population of intermediate progenitors that have left the MZ (found within the orange region). Signalling pathways that are active in the PSC and MZ are indicated. Tightly controlled levels of ROS sensitise haemocyte progenitors to differentiation. Unpaired 3 (Upd3) is one activator of the JAK-STAT pathway, and Serrate (Ser) and Jagged are ligands of the Notch receptor. Their specific roles in the niche remain little understood. (C) Schematic representation of the quiescent LT-HSCs and primed (activated) ST-HSCs and their niches in mammalian bone marrow. Signalling pathways involved in the communication between HSCs and their niches are indicated. Common lymphoid and common myeloid precursors are indicated as CLP and CMP, respectively. Curved arrows indicate cell-autonomous effects within the PSC (B) or in LT-HTCs (C).

Text mining of the figure suggests these Homo sapiens genes: WG, CDH2, PSC
